ModelSEED biochemistry: EC 1.14.11 (part 1 of 2)

191 reactions.

O2 + 2-Oxoglutarate + Gibberellin 20 => CO2 + Succinate + Gibberellin A29
  (gibberellin-1),2-oxoglutarate:oxygen oxidoreductase (2beta-hydroxylating), rxn02699; EC 1.14.11.-, 1.14.11.13; KEGG R03809; MetaCyc RXN-113; also called (2beta-hydroxylating); (gibberellin-1),2-oxoglutarate:oxygen oxidoreductase
O2 + 2-Oxoglutarate + cis-3,4-Leucopelargonidin => 2 H2O + CO2 + Succinate + Pelargonidin
  leucocyanidin,2-oxoglutarate:oxygen oxidoreductase, rxn02979; EC 1.14.11.-, 1.14.11.19; KEGG R04276; MetaCyc LEUCPEL-RXN
O2 + 2-Oxoglutarate + Resivit => 2 H2O + CO2 + Succinate + H+ + IdB 1027
  leucocyanidin,2-oxoglutarate:oxygen oxidoreductase, rxn03411; EC 1.14.11.-, 1.14.11.19; KEGG R05036; MetaCyc RXN-602; also called Anthocyanidin synthase; Leucoanthocyanidin dioxygenase; Leucocyanidin oxygenase
O2 + 2-Oxoglutarate + Leucodelphinidin => 2 H2O + CO2 + Succinate + H+ + Ephdine
  leucocyanidin,2-oxoglutarate:oxygen oxidoreductase, rxn03412; EC 1.14.11.-, 1.14.11.19; KEGG R05037; MetaCyc RXN-7785
O2 + 2-Oxoglutarate + Gibberellin A53 => CO2 + Succinate + Gibberellin A44 diacid
  (gibberellin-44),2-oxoglutarate:oxygen oxidoreductase, rxn03453; EC 1.14.11.-, 1.14.11.12; KEGG R05097; MetaCyc RXN1F-167; Rhea 60800, 60801, 60802, 60803
O2 + 2-Oxoglutarate + 2,4-D => CO2 + Succinate + Glyoxalate + 2,4-Dichlorophenol
  2,4-dichlorophenoxyacetate alpha-ketoglutarate dioxygenase, rxn03719; EC 1.14.11.-; KEGG R05419; MetaCyc RXN-9863; Rhea 48984, 48985, 48986, 48987
O2 + 2 4-CPA => 2 Glyoxalate + 2 p-Chlorophenol
  R05493, rxn03786; EC 1.14.11.-; KEGG R05493
O2 + 2-Oxoglutarate + Gibberellin A12 => CO2 + Succinate + Gibberellin A15 open lactone
  (gibberellin-44),2-oxoglutarate:oxygen oxidoreductase, rxn04195; EC 1.14.11.-, 1.14.11.12; KEGG R06322; MetaCyc RXN1F-162; Rhea 60776, 60777, 60778, 60779
O2 + 2-Oxoglutarate + Gibberellin A15 open lactone => H2O + CO2 + Succinate + Gibberellin A24
  (gibberellin-44),2-oxoglutarate:oxygen oxidoreductase, rxn04196; EC 1.14.11.-, 1.14.11.12; KEGG R06323; MetaCyc RXN1F-163; Rhea 60780, 60781, 60782, 60783
O2 + 2-Oxoglutarate + Gibberellin A24 => CO2 + Succinate + Gibberellin A36
  R06335, rxn04208; EC 1.14.11.-; KEGG R06335; MetaCyc RXN-6523
O2 + 2-Oxoglutarate + Gibberellin A9 => CO2 + Succinate + Gibberellin A4
  (gibberellin-20),2-oxoglutarate:oxygen oxidoreductase (3beta-hydroxylating), rxn04209; EC 1.14.11.-, 1.14.11.15; KEGG R06336; MetaCyc RXN1F-165; also called (3beta-hydroxylating); (gibberellin-20),2-oxoglutarate:oxygen oxidoreductase
O2 + 2-Oxoglutarate + Gibberellin A9 => CO2 + Succinate + Gibberellin A51
  (gibberellin-1),2-oxoglutarate:oxygen oxidoreductase (2beta-hydroxylating), rxn04210; EC 1.14.11.-, 1.14.11.13; KEGG R06337; MetaCyc RXN-171; also called (2beta-hydroxylating); (gibberellin-1),2-oxoglutarate:oxygen oxidoreductase
O2 + 2-Oxoglutarate + Gibberellin A4 => CO2 + Succinate + Gibberellin A34
  (gibberellin-1),2-oxoglutarate:oxygen oxidoreductase (2beta-hydroxylating), rxn04211; EC 1.14.11.-, 1.14.11.13; KEGG R06338; MetaCyc RXN-6550; also called (2beta-hydroxylating); (gibberellin-1),2-oxoglutarate:oxygen oxidoreductase
Gibberellin 20 <=> 2 H+ + Gibberellin A5
  R06346, rxn04219; EC 1.14.11.-; KEGG R06346; not balanced as written (CI:2)
Gibberellin A5 => Gibberellin
  R06347, rxn04220; EC 1.14.11.-; KEGG R06347; not balanced as written (MI:O:1)
Gibberellin A9 <=> 2 H+ + 2,3-Dehydro-gibberellin A9
  R06349, rxn04222; EC 1.14.11.-; KEGG R06349; not balanced as written (CI:2)
2,3-Dehydro-gibberellin A9 => Gibberellin A7
  R06350, rxn04223; EC 1.14.11.-; KEGG R06350; not balanced as written (MI:O:1)
O2 + 2-Oxoglutarate + 2,4-D => CO2 + Succinate + Glyoxalate + 2,4-Dichlorophenol
  R05419, rxn06912; EC 1.14.11.-; KEGG R05419; MetaCyc RXN-9863; Rhea 48984, 48985, 48986, 48987; also called 2,4-dichlorophenoxyacetate alpha-ketoglutarate dioxygenase; obsolete duplicate of rxn03719
O2 + 2-Oxoglutarate + Ectoine => CO2 + Succinate + 5-Hydroxyectoine
  R08050, rxn07840; EC 1.14.11.-, 1.14.11.55; KEGG R08050; MetaCyc RXN-18394; Rhea 45740, 45741, 45742, 45743
O2 + 2-Oxoglutarate + Gibberellin A29 => H2O + CO2 + Succinate + H+ + Gibberellin A29-catabolite
  RXN-114.c, rxn21782; EC 1.14.11.-; MetaCyc RXN-114
O2 + 2-Oxoglutarate + Gibberellin A8 => H2O + CO2 + Succinate + H+ + Gibberellin A8-catabolite
  RXN-118.c, rxn22149; EC 1.14.11.-; MetaCyc RXN-118
O2 + 2-Oxoglutarate + 2-Hydroxyethylphosphonate => CO2 + Succinate + 1,2-dihydroxyethylphosphonate
  2-hydroxyethylphosphonate 1-hydroxylase, rxn22310; EC 1.14.11.-; MetaCyc RXN-12008
O2 + 2-Oxoglutarate + Feruloyl-CoA => CO2 + Succinate + 6'-hydroxyferuloyl-CoA
  feruloyl-coA 6'-hydroxylase, rxn22795; EC 1.14.11.-; MetaCyc RXN-12349
O2 + 2-Oxoglutarate + 1-deoxypentalenate => CO2 + Succinate + 11beta-hydroxy-1-deoxypentalenate
  1-deoxypentalenate dioxygenase, rxn23079; EC 1.14.11.-, 1.14.11.35; MetaCyc RXN-12651; Rhea 34619, 34620, 34621, 34622
O2 + 2-Oxoglutarate + pentalenolactone E => CO2 + Succinate + pentalenolactone F
  pentalenolactone E dioxygenase, rxn23083; EC 1.14.11.-; MetaCyc RXN-12655; Rhea 34587, 34588, 34589, 34590
O2 + 2-Oxoglutarate + pentalenolactone D => H2O + CO2 + Succinate + pentalenolactone E
  pentalenolactone D dioxygenase, rxn23088; EC 1.14.11.-; MetaCyc RXN-12660; Rhea 34583, 34584, 34585, 34586
O2 + 2-Oxoglutarate + neopentalenolactone D => H2O + CO2 + Succinate + neopentalenolactone E
  neopentalenolactone D dioxygenase, rxn23090; EC 1.14.11.-, 1.14.20.-; MetaCyc RXN-12662
O2 + 2-Oxoglutarate + neopentalenolactone E => CO2 + Succinate + neopentalenolactone F
  neopentalenolactone E dioxygenase, rxn23091; EC 1.14.11.-; MetaCyc RXN-12663
O2 + 2-Oxoglutarate + 4-Coumaroyl-CoA => CO2 + Succinate + 2,4-dihydroxycinnamoyl-CoA
  4-coumaroyl-CoA 2'-hydroxylase, rxn23277; EC 1.14.11.-; MetaCyc RXN-12963; Rhea 57868, 57869, 57870, 57871; also called 4-coumaroyl-CoA ortho-hydroxylase
O2 + 2-Oxoglutarate + Gibberellin A51 => H2O + CO2 + Succinate + H+ + Gibberellin A51-catabolite
  RXN-172.c, rxn23721; EC 1.14.11.-; MetaCyc RXN-172
O2 + 2-Oxoglutarate + Gibberellin A34 => H2O + CO2 + Succinate + H+ + Gibberellin A34-catabolite
  RXN-292.c, rxn23818; EC 1.14.11.-; MetaCyc RXN-292
O2 + 2-Oxoglutarate + Gibberellin A15 open lactone => CO2 + Succinate + Gibberellin A37 open lactone
  RXN-6522.c, rxn24166; EC 1.14.11.-; MetaCyc RXN-6522
O2 + 2-Oxoglutarate + H+ + Gibberellin A44 diacid => H2O + CO2 + Succinate + GA38
  RXN-6524.c, rxn24167; EC 1.14.11.-; MetaCyc RXN-6524
O2 + 2-Oxoglutarate + GA25 => CO2 + Succinate + GA13
  RXN-6541.c, rxn24168; EC 1.14.11.-; MetaCyc RXN-6541
O2 + 2-Oxoglutarate + GA13 => CO2 + Succinate + GA43
  RXN-6542.c, rxn24169; EC 1.14.11.-; MetaCyc RXN-6542
O2 + 2-Oxoglutarate + GA25 => CO2 + Succinate + GA46
  RXN-6543.c, rxn24170; EC 1.14.11.-; MetaCyc RXN-6543
O2 + 2-Oxoglutarate + Gibberellin A12 => CO2 + Succinate + Gibberellin A14
  RXN-6544.c, rxn24171; EC 1.14.11.-; MetaCyc RXN-6544
NADPH + O2 + H+ + Gibberellin A12 aldehyde => H2O + NADP + Gibberellin A14 aldehyde
  RXN-6545.c, rxn24172; EC 1.14.11.-; MetaCyc RXN-6545
O2 + 2-Oxoglutarate + GA17 => CO2 + Succinate + GA28
  RXN-6546.c, rxn24173; EC 1.14.11.-; MetaCyc RXN-6546
O2 + 2-Oxoglutarate + GA28 => CO2 + Succinate + (2betaOH)-GA28
  RXN-6547.c, rxn24174; EC 1.14.11.-; MetaCyc RXN-6547
NADPH + O2 + Gibberellin A14 aldehyde => H2O + NADP + Gibberellin A14
  RXN-6549.c, rxn24175; EC 1.14.11.-; MetaCyc RXN-6549
O2 + 2-Oxoglutarate + Gibberellin A14 => CO2 + Succinate + Gibberellin A37 open lactone
  RXN-7589.c, rxn24319; EC 1.14.11.-; MetaCyc RXN-7589
O2 + 2-Oxoglutarate + Gibberellin A37 open lactone => H2O + CO2 + Succinate + Gibberellin A36
  RXN-7590.c, rxn24320; EC 1.14.11.-; MetaCyc RXN-7590
O2 + 2-Oxoglutarate + Gibberellin A36 => 2 CO2 + Succinate + H+ + Gibberellin A4
  RXN-7591.c, rxn24321; EC 1.14.11.-; MetaCyc RXN-7591; not balanced as written (CI:2)
NADPH + O2 + H+ + Gibberellin A7 => H2O + NADP + Gibberellin
  RXN-7621.c, rxn24333; EC 1.14.11.-; MetaCyc RXN-7621
O2 + Gibberellin A9 + Donor-H2 <=> H2O + Acceptor + GA40
  RXN-7634.c, rxn24343; EC 1.14.11.-; MetaCyc RXN-7634; not balanced as written (CPDFORMERROR)
O2 + 2-Oxoglutarate + Gibberellin A15 => CO2 + Succinate + Gibberellin A37
  RXN-7680.c, rxn24375; EC 1.14.11.-; MetaCyc RXN-7680
O2 + 2-Oxoglutarate + 2 H+ + Gibberellin 44 => CO2 + Succinate + GA98
  RXN-886.c, rxn25198; EC 1.14.11.-; MetaCyc RXN-886; not balanced as written (MI:O:-1|CI:-2)
O2 + 2-Oxoglutarate + Gibberellin A12 => CO2 + Succinate + GA110
  RXN-947.c, rxn25593; EC 1.14.11.-; MetaCyc RXN-947
O2 + 2-Oxoglutarate + MCPA => CO2 + Succinate + Glyoxalate + 4-Chloro-2-methylphenol
  RXN-9864.c, rxn25896; EC 1.14.11.-; MetaCyc RXN-9864
O2 + 2-Oxoglutarate + 2-chloro-4-methyl-phenoxyacetate => CO2 + Succinate + Glyoxalate + 2-Chloro-p-cresol
  RXN-9901.c, rxn25920; EC 1.14.11.-; MetaCyc RXN-9901
O2 + 2-Oxoglutarate + Gibberellin A53 => CO2 + Succinate + GA97
  RXN-991.c, rxn25929; EC 1.14.11.-; MetaCyc RXN-991
O2 + 2-Oxoglutarate + Gibberellin 19 => CO2 + Succinate + H+ + GA17
  RXN1F-101.c, rxn26499; EC 1.14.11.-; MetaCyc RXN1F-101; Rhea 60804, 60805, 60806, 60807
O2 + 2-Oxoglutarate + Gibberellin A12 => CO2 + Succinate + Gibberellin A15 open lactone
  RXN1F-162.c, rxn26509; EC 1.14.11.-, 1.14.11.12; KEGG R06322; MetaCyc RXN1F-162; Rhea 60776, 60777, 60778, 60779; also called (gibberellin-44),2-oxoglutarate:oxygen oxidoreductase; obsolete duplicate of rxn04195
O2 + 2-Oxoglutarate + Gibberellin A15 open lactone => H2O + CO2 + Succinate + Gibberellin A24
  RXN1F-163.c, rxn26510; EC 1.14.11.-, 1.14.11.12; KEGG R06323; MetaCyc RXN1F-163; Rhea 60780, 60781, 60782, 60783; also called (gibberellin-44),2-oxoglutarate:oxygen oxidoreductase; obsolete duplicate of rxn04196
O2 + 2-Oxoglutarate + Gibberellin A24 => 2 CO2 + Succinate + H+ + Gibberellin A9
  RXN1F-164.c, rxn26511; EC 1.14.11.-; MetaCyc RXN1F-164; not balanced as written (CI:2)
NADPH + O2 + H+ + Gibberellin A4 => H2O + NADP + Gibberellin 1
  RXN1F-166.c, rxn26512; EC 1.14.11.-; MetaCyc RXN1F-166
O2 + 2-Oxoglutarate + Gibberellin 19 => 2 CO2 + Succinate + H+ + Gibberellin 20
  RXN1F-169.c, rxn26513; EC 1.14.11.-; MetaCyc RXN1F-169; not balanced as written (CI:2)
O2 + 2-Oxoglutarate + Gibberellin A24 => CO2 + Succinate + H+ + GA25
  RXN1F-99.c, rxn26530; EC 1.14.11.-; MetaCyc RXN1F-99; Rhea 60784, 60785, 60786, 60787
O2 + Glucoraphanin => H+ + Gluconapin + methanesulfonate
  RXNQT-4341.c, rxn27066; EC 1.14.11.M8; MetaCyc RXNQT-4341
O2 + 2-Oxoglutarate + 3,7-Di-O-methylquercetin => CO2 + Succinate + H+ + 3',4',5,6-Tetrahydroxy-3,7-dimethoxyflavone
  unnamed reaction, rxn40561; EC 1.14.11.-; MetaCyc RXN-13839
H2O + O2 + omega-methylsulfinylalkylglucosinolate <=> H+ + methanesulfonate + omega-hydroxyalkyl-glucosinolates
  unnamed reaction, rxn42710; EC 1.14.11.M9; MetaCyc RXN-18181
O2 + 2-Oxoglutarate + N3-fumaramoyl-DAP-DdaD <=> CO2 + Succinate + N-3-epoxysuccinamoyl-DAP-DdaD
  unnamed reaction, rxn45195; EC 1.14.11.M2; MetaCyc RXN-16989
O2 + 2-Oxoglutarate + Primary-Alkyl-Sulfate-Esters <=> CO2 + Succinate + Sulfate + H+ + Aldehydes
  unnamed reaction, rxn46951; EC 1.14.11.M6; MetaCyc RXN-17674
O2 + 2-Oxoglutarate + 6-dehydroguadinomine B => CO2 + Succinate + guadinomine B
  GdnI, rxn47179; EC 1.14.11.M1; MetaCyc RXN-16902
O2 + 2-Oxoglutarate + gamma-butyrobetaine => CO2 + Succinate + Carnitine
  4-Trimethylammoniobutanoate,2-oxoglutarate:oxygen oxidoreductase (3-hydroxylating), rxn01727; EC 1.14.11.1; KEGG R02397; MetaCyc 1.14.11.1-RXN; also called (3-hydroxylating); 4-Trimethylammoniobutanoate,2-oxoglutarate:oxygen oxidoreductase; alpha-butyrobetaine hydroxylase; butyrobetaine hydroxylase
3-Dehydroxycarnitine <=> Carnitine
  3-Dehydroxycarnitine:oxygen oxidoreductase (3-hydroxylating), rxn06162; EC 1.14.11.1; not balanced as written (CPDFORMERROR)
O2 + 2-Oxoglutarate + gamma-butyrobetaine => CO2 + Succinate + Carnitine
  4-Trimethylammoniobutanoate,2-oxoglutarate:oxygen oxidoreductase (3-hydroxylating), rxn15329; EC 1.14.11.1; KEGG R02397; MetaCyc 1.14.11.1-RXN; also called (3-hydroxylating); 4-Trimethylammoniobutanoate,2-oxoglutarate:oxygen oxidoreductase; alpha-butyrobetaine hydroxylase; butyrobetaine hydroxylase; obsolete duplicate of rxn01727
O2 + 2-Oxoglutarate + gamma-butyrobetaine => CO2 + Succinate + D-Carnitine
  4-Trimethylammoniobutanoate,2-oxoglutarate:oxygen oxidoreductase (3-hydroxylating), rxn15330; EC 1.14.11.1; KEGG R02397
O2 + 2-Oxoglutarate + L-Proline => CO2 + Succinate + trans-4-Hydroxy-L-proline
  L-Proline,2-oxoglutarate:oxygen oxidoreductase (4-hydroxylating), rxn00932; EC 1.14.11.2, 1.14.11.57; KEGG R01252; MetaCyc RXN490-3641; Rhea 51508, 51509, 51510, 51511; also called Proline hydroxylase; Proline,2-oxoglutarate 4-dioxygenase; Prolyl 4-hydroxylase; Prolyl hydroxylase
O2 + 2-Oxoglutarate + Procollagen L-proline <=> CO2 + Succinate + Procollagen trans-4-hydroxy-L-proline
  Procollagen-L-proline,2-oxoglutarate:oxygen oxidoreductase (4-hydroxylating), rxn06346; EC 1.14.11.2; KEGG R03219; also called (4-hydroxylating); Procollagen-L-proline,2-oxoglutarate:oxygen oxidoreductase; not balanced as written (MI:C:1/H:1/N:1/O:1)
O2 + 2-Oxoglutarate + Procollagen L-proline <=> CO2 + Succinate + [procollagen] trans 4-hyroxy-L-proline
  prolyl hydroxylase, rxn17063; EC 1.14.11.2; MetaCyc 1.14.11.2-RXN, RXN-11320; also called collagen proline hydroxylase; hydroxylase, collagen proline; peptidyl proline hydroxylase; procollagen-L-proline,2-oxoglutarate:oxygen oxidoreductase (4-hydroxylating)
O2 + 2-Oxoglutarate + L-Proline <=> CO2 + Succinate + 4-hydroxyproline
  L-Proline,2-oxoglutarate:oxygen oxidoreductase (4-hydroxylating), rxn32280; EC 1.14.11.2
O2 + 2-Oxoglutarate + L-Proline <=> CO2 + Succinate + 4-hydroxyproline
  L-Proline,2-oxoglutarate:oxygen oxidoreductase (4-hydroxylating), rxn32283; EC 1.14.11.2; obsolete duplicate of rxn32280
O2 + 2-Oxoglutarate + Deoxyuridine => CO2 + Succinate + Uridine
  2-Deoxyuridine,2-oxoglutarate:oxygen oxidoreductase (2'-hydroxylating), rxn01369; EC 1.14.11.3; KEGG R01879; MetaCyc 1.14.11.3-RXN; Rhea 21076, 21077, 21078, 21079; also called (2'-hydroxylating); 2'-deoxyuridine,2-oxoglutarate:oxygen oxidoreductase (2'-hydroxylating); 2-Deoxyuridine,2-oxoglutarate:oxygen oxidoreductase; deoxyuridine 2'-dioxygenase
O2 + 2-Oxoglutarate + Protein lysine <=> CO2 + Succinate + 5-Hydroxylysine
  Protein lysine,2-oxoglutarate:oxygen oxidoreductase (5-hydroxylating), rxn06370; EC 1.14.11.4; KEGG R03376; also called Protein lysine,2-oxoglutarate:oxygen oxidoreductase
O2 + 2-Oxoglutarate + PROCOLLAGEN-L-LYSINE <=> CO2 + Succinate + PROCOLLAGEN-5-HYDROXY-L-LYSINE
  collagen lysine hydroxylase, rxn20611; EC 1.14.11.4; MetaCyc PROCOLLAGEN-LYSINE-5-DIOXYGENASE-RXN; also called L-lysine-[procollagen],2-oxoglutarate:oxygen oxidoreductase (5-hydroxylating); lysine hydroxylase; lysine,2-oxoglutarate 5-dioxygenase; lysine-2-oxoglutarate dioxygenase
O2 + 2-Oxoglutarate + Thymine => CO2 + Succinate + 5-Hydroxymethyluracil
  Thymine,2-oxoglutarate:oxygen oxidoreductase (7-hydroxylating), rxn01026; EC 1.14.11.6; KEGG R01412; MetaCyc THYMINE-DIOXYGENASE-RXN; Rhea 10316, 10317, 10318, 10319; also called 5-hydroxy-methyluracil dioxygenase; 5-hydroxymethyluracil oxygenase; thymine 7-hydroxylase; thymine dioxygenase
O2 + 2-Oxoglutarate + 5-Formyluracil => CO2 + Succinate + H+ + Uracil 5-carboxylate
  5-formyluracil,2-oxoglutarate:oxygen oxidoreductase, rxn13969; EC 1.14.11.6; KEGG R08611
O2 + 2-Oxoglutarate + 5-Hydroxymethyluracil => H2O + CO2 + Succinate + 5-Formyluracil
  5-hydroxymethyluracil,2-oxoglutarate:oxygen oxidoreductase, rxn14323; EC 1.14.11.6; KEGG R08610
O2 + 2-Oxoglutarate + 5-Formyluracil => CO2 + Succinate + H+ + Uracil 5-carboxylate
  5-formyluracil,2-oxoglutarate:oxygen oxidoreductase, rxn32305; EC 1.14.11.6; KEGG R08611; obsolete duplicate of rxn13969
O2 + 2-Oxoglutarate + 5-Hydroxymethyluracil => H2O + CO2 + Succinate + 5-Formyluracil
  5-hydroxymethyluracil,2-oxoglutarate:oxygen oxidoreductase, rxn32543; EC 1.14.11.6; KEGG R08610; obsolete duplicate of rxn14323, rxn32573
O2 + 2-Oxoglutarate + 5-Hydroxymethyluracil => H2O + CO2 + Succinate + 5-Formyluracil
  5-hydroxymethyluracil,2-oxoglutarate:oxygen oxidoreductase, rxn32573; EC 1.14.11.6; KEGG R08610; obsolete duplicate of rxn14323, rxn32543
O2 + 2-Oxoglutarate + Procollagen L-proline <=> CO2 + Succinate + Procollagen trans-3-hydroxy-L-proline
  Procollagen-L-proline,2-oxoglutarate:oxygen oxidoreductase (3-hydroxylating), rxn06345; EC 1.14.11.7; KEGG R03218; MetaCyc PROCOLLAGEN-PROLINE-3-DIOXYGENASE-RXN; also called (3-hydroxylating); Procollagen-L-proline,2-oxoglutarate:oxygen oxidoreductase; procollagen-proline 3-dioxygenase; proline,2-oxoglutarate 3-dioxygenase; not balanced as written (MI:C:1/H:1/N:1/O:1)
O2 + 2-Oxoglutarate + N6,N6,N6-Trimethyl-L-lysine => CO2 + Succinate + 3-Hydroxy-N6,N6,N6-trimethyl-L-lysine
  N6,N6,N6-Trimethyl-L-lysine,2-oxoglutarate:oxygen oxidoreductase (3-hydroxylating), rxn02469; EC 1.14.11.8; KEGG R03451; MetaCyc TRIMETHYLLYSINE-DIOXYGENASE-RXN; also called (3-hydroxylating); 6-N,6-N,6-N-trimethyl-L-lysine,2-oxoglutarate:oxygen oxidoreductase (3-hydroxylating); N6,N6,N6-Trimethyl-L-lysine,2-oxoglutarate:oxygen oxidoreductase; TML hydroxylase
O2 + 2-Oxoglutarate + N6,N6,N6-Trimethyl-L-lysine => CO2 + Succinate + 3-Hydroxy-N6,N6,N6-trimethyl-L-lysine
  TML-alpha-ketoglutarate dioxygenase, rxn27385; EC 1.14.11.8; KEGG R03451; MetaCyc TRIMETHYLLYSINE-DIOXYGENASE-RXN; also called (3-hydroxylating); 6-N,6-N,6-N-trimethyl-L-lysine,2-oxoglutarate:oxygen oxidoreductase (3-hydroxylating); N6,N6,N6-Trimethyl-L-lysine,2-oxoglutarate:oxygen oxidoreductase; N6,N6,N6-Trimethyl-L-lysine,2-oxoglutarate:oxygen oxidoreductase (3-hydroxylating); obsolete duplicate of rxn02469
O2 + 2-Oxoglutarate + N6,N6,N6-Trimethyl-L-lysine => CO2 + Succinate
  unnamed reaction, rxn42278; EC 1.14.11.8; MetaCyc TRIMETHYLLYSINE-DIOXYGENASE-RXN; not balanced as written (MI:C:-9/H:-21/N:-2/O:-3|CI:-1)
O2 + 2-Oxoglutarate + Naringenin => CO2 + Succinate + Aromadendrin
  flavanone,2-oxoglutarate:oxygen oxidoreductase (3-hydroxylating), rxn01767; EC 1.14.11.9; KEGG R02444; MetaCyc NARINGENIN-3-DIOXYGENASE-RXN; Rhea 61084, 61085, 61086, 61087; also called Flavanone synthase I; Flavonone 3-hydroxylase; Naringenin 3-dioxygenase; Naringenin,2-oxoglutarate 3-dioxygenase
O2 + 2-Oxoglutarate + Eriodictyol => CO2 + Succinate + Taxifolin
  flavanone,2-oxoglutarate:oxygen oxidoreductase (3-hydroxylating), rxn02602; EC 1.14.11.9; KEGG R03640; MetaCyc RXN-7775; Rhea 61088, 61089, 61090, 61091
O2 + 2-Oxoglutarate + Dihydrotricetin => CO2 + Succinate + Ampelopsin
  flavanone,2-oxoglutarate:oxygen oxidoreductase (3-hydroxylating), rxn03414; EC 1.14.11.9; KEGG R05039; MetaCyc RXN-7922
O2 + 2-Oxoglutarate + Flavanone => CO2 + Succinate + Dihydroflavonol
  flavanone,2-oxoglutarate:oxygen oxidoreductase (3-hydroxylating), rxn05073; EC 1.14.11.9; KEGG R07329
O2 + 2-Oxoglutarate + Pinocembrin => CO2 + Succinate + Pinobanksin
  flavanone,2-oxoglutarate:oxygen oxidoreductase (3-hydroxylating), rxn07783; EC 1.14.11.9; KEGG R07993; MetaCyc RXN-7648
O2 + 2-Oxoglutarate + Liquiritigenin => CO2 + Succinate + Garbanzol
  flavanone,2-oxoglutarate:oxygen oxidoreductase (3-hydroxylating), rxn07786; EC 1.14.11.9; KEGG R07996
O2 + 2-Oxoglutarate + Butin => CO2 + Succinate + Fustin
  flavanone,2-oxoglutarate:oxygen oxidoreductase (3-hydroxylating), rxn07787; EC 1.14.11.9; KEGG R07997
O2 + 2-Oxoglutarate + (2S)-Flavanone => CO2 + Succinate + Dihydroflavonol
  flavanone,2-oxoglutarate:oxygen oxidoreductase (3-hydroxylating), rxn15670; EC 1.14.11.9; KEGG R07329
O2 + 2-Oxoglutarate + FLAVANONES <=> CO2 + Succinate + Dihydroflavonols
  flavanone,2-oxoglutarate:oxygen oxidoreductase (3-hydroxylating), rxn17065; EC 1.14.11.9; MetaCyc 1.14.11.9-RXN; also called (2S)-flavanone 3-hydroxylase; flavanone 3-dioxygenase; flavanone 3-hydroxylase; flavanone 3beta-hydroxylase; not balanced as written (MI:H:1/R:-1)
O2 + 2-Oxoglutarate + Deoxyuridine => CO2 + Succinate + Uracil + Deoxyribonolactone
  2-Deoxyuridine,2-Oxoglutarate:oxygen oxidoreductase (1'-hydroxylating), rxn01801; EC 1.14.11.10; KEGG R02486; MetaCyc 1.14.11.10-RXN; Rhea 23316, 23317, 23318, 23319; also called (1'-hydroxylating); 2'-deoxyuridine,2-oxoglutarate:oxygen oxidoreductase (1'-hydroxylating); 2-Deoxyuridine,2-Oxoglutarate:oxygen oxidoreductase; deoxyuridine-uridine 1'-dioxygenase
O2 + 2-Oxoglutarate + Daturine => CO2 + Succinate + (6S)-Hydroxyhyoscyamine
  L-Hyoscyamine,2-oxoglytarate:oxygen oxidoreductase ((6S)-hydroxylating), rxn02702; EC 1.14.11.11; KEGG R03812; MetaCyc HYOSCYAMINE-6-DIOXYGENASE-RXN; also called ((6S)-hydroxylating); L-Hyoscyamine,2-oxoglytarate:oxygen oxidoreductase; L-hyoscyamine,2-oxoglutarate:oxygen oxidoreductase ((6S)-hydroxylating); hyoscyamine (6S)-dioxygenase
O2 + 2-Oxoglutarate + Daturine => CO2 + Succinate + Anisodamine
  L-Hyoscyamine,2-oxoglytarate:oxygen oxidoreductase ((6S)-hydroxylating), rxn15429; EC 1.14.11.11; KEGG R03812
O2 + 2-Oxoglutarate + Gibberellin A44 diacid => H2O + CO2 + Succinate + Gibberellin 19
  (Gibberellin-44),2-oxoglutarate:oxygen oxidoreductase, rxn02697; EC 1.14.11.12; KEGG R03806; MetaCyc RXN1F-168; Rhea 16033, 16034, 16035, 16036; also called (gibberellin-44), 2-oxoglutarate:oxygen oxidoreductase; gibberellin-44 dioxygenase; oxygenase, gibberellin A44 oxidase
Gibberellin 19 => CO2 + Gibberellin 20
  (gibberellin-44),2-oxoglutarate:oxygen oxidoreductase, rxn02698; EC 1.14.11.12; KEGG R03807; not balanced as written (MI:H:-1/O:1|CI:1)
Gibberellin A24 => CO2 + Gibberellin A9
  (gibberellin-44),2-oxoglutarate:oxygen oxidoreductase, rxn04199; EC 1.14.11.12; KEGG R06326; not balanced as written (MI:H:-1/O:1|CI:1)
O2 + 2-Oxoglutarate + Gibberellin 44 => CO2 + Succinate + H+ + Gibberellin 19
  (gibberellin-44),2-oxoglutarate:oxygen oxidoreductase, rxn04965; EC 1.14.11.12; KEGG R07184
Gibberellin A34 => 3 H+ + Gibberellin A34-catabolite
  (gibberellin-1),2-oxoglutarate:oxygen oxidoreductase (2beta-hydroxylating), rxn04215; EC 1.14.11.13; KEGG R06342; also called (2beta-hydroxylating); (gibberellin-1),2-oxoglutarate:oxygen oxidoreductase; not balanced as written (CI:2)